MNXR158216: Transport of HisMetGln, Extracellular

Reaction: PMF (MNXM01) [side 1] + Histidyl-Methionyl-Glutamine (MNXM744748) [side 1] = PMF (MNXM01) [side 2] + Histidyl-Methionyl-Glutamine (MNXM744748) [side 2]
Mass and charge balanced. Transport between compartments.
Compounds:
- PMF (MNXM01; mnx:PMF), H, charge 1, SMILES [H+]
- Histidyl-Methionyl-Glutamine (MNXM744748; biggM:hismetgln), C16H26N6O5S, charge 0, SMILES CSCC[C@H](NC(=O)[C@H](N)CC1=CNC=N1)C(=O)N[C@H](CCC(N)=O)C(=O)O

The same reaction in each source database:
- BiGG HISMETGLNt (Transport of HisMetGln, Extracellular): H+ [cytosol] + Histidyl-Methionyl-Glutamine [cytosol] = H+ [extracellular] + Histidyl-Methionyl-Glutamine [extracellular]
- VMH HISMETGLNt: h [extracellular] + Histidyl-Methionyl-Glutamine [extracellular] => h [cytosol] + Histidyl-Methionyl-Glutamine [cytosol]
